Overactivated sonic hedgehog signaling aggravates intrauterine adhesion via inhibiting autophagy in endometrial stromal cells
Overactivated sonic hedgehog signaling aggravates intrauterine adhesion via inhibiting autophagy in endometrial stromal cells. Cheng Wei, et al. Cell Death Dis. 2020 Sep;11(9):755. PMC7492405, Fig. 6

After damage, elevated SHH ligand expression activates the SHH pathway in endometrial stromal cells, which causes fibrogenesis and drives a stroma-myofibroblast transition if the activation is sustained. For the SHH-driven fibrosis, declined autophagy, which is regulated by SHH pathway and might be mediated by pAKT-mTORC1, influences the degradation of fibrosis-related proteins (like collagen I), contributing to the regulatory mechanism.

Possible Homo sapiens genes, matched automatically to the figure's text: SHH, PTCH1, PTCH2, SMO
